# RP9 mutation
KEGG variant 6100v1, Homo sapiens
Type: Loss of function
Gene: RP9  RP9 pre-mRNA splicing factor

## Variations
* mutations; OmimVar: 607331

## Networks
* Spliceosome (nt06547)

## Diseases
* Retinitis pigmentosa (H00527)

## References
* Keen TJ et al. Mutations in a protein target of the Pim-1 kinase associated with the RP9 form of autosomal dominant retinitis pigmentosa. Eur J Hum Genet 10:245-9 (2002) PMID:12032732
